The pyruvate carboxylase-pyruvate dehydrogenase axis in islet pyruvate metabolism
The pyruvate carboxylase-pyruvate dehydrogenase axis in islet pyruvate metabolism. Mary C. Sugden, et al. Islets. 2011 Nov 1;3(6):302-319. PMC3329512

Figure 3. Generation of cytosolic NADPH by the pyruvate/malate pathway. PC catalyzes the conversion of pyruvate to oxaloacetate, which can yield malate catalyzed by mitochondrial MDH. Malate export into the cytosol via the dicarboxylate carrier can lead to the formation of the coupling factor NADPH through the conversion of malate to pyruvate by cytosolic ME. Pyruvate can then re-enter the mitochondria for conversion to oxaloacetate. Critically, while the cME is known to generate NAPDH, the isoform expressed in the mitochondrion (mME) generates NADH. Thus, it is crucial that the TCA cycle intermediates are exported to the cytosol for the formation of NADPH for insulin secretion. DIC, dicarboxylate carrier; MDH, malate dehydrogenase; ME, malic enzyme; MPC, mitochondrial pyruvate carrier; PC, pyruvate carboxylase; PDC, pyruvate dehydrogenase complex.

Candidate Homo sapiens genes, from OCR of the figure and alias matching: PC, PDC, MME
